Pathway figure: Proposed model for the action of Cry toxin
Paper: A mechanism of cell death involving an adenylyl cyclase/PKA signaling pathway is induced by the Cry1Ab toxin of Bacillus thuringiensis. Xuebin Zhang, et al. Proc Natl Acad Sci U S A. 2006 Jun 27;103(26):9897-9902. PMC1502550, Fig. 3

Caption: Proposed model for the action of Cry toxin. Cry toxin binds to BT-R and stimulates G protein and AC, which promotes production of intracellular cAMP. In turn, PKA activation destabilizes the cytoskeleton and ion channels, leading to cell death.
